L-histidine biosynthesis in Helicobacter hepaticus (strain ATCC 51449 / 3B1)

Class: Amino-acid biosynthesis

Sub-pathway: L-histidine from 5-phospho-alpha-D-ribose 1-diphosphate
Step 1 of 9: ATP phosphoribosyltransferase, gene hisG (HH_0149), UniProt Q7VJU4, EC 2.4.2.17
  1-(5-phospho-beta-D-ribosyl)-ATP + diphosphate = 5-phospho-alpha-D-ribose 1-diphosphate + ATP [RHEA:18473]
  Location: Cytoplasm
  Evidence for the pathway: by sequence model
Step 1 of 9: ATP phosphoribosyltransferase regulatory subunit, gene hisZ (HH_0955), UniProt Q7VHL1
  Location: Cytoplasm
  Function: Required for the first step of histidine biosynthesis. May allow the feedback regulation of ATP phosphoribosyltransferase activity by histidine (By similarity).
Step 2 of 9: Histidine biosynthesis bifunctional protein HisIE, gene hisI (HH_0449), UniProt Q7VJ02, EC 3.5.4.19, 3.6.1.31
  1-(5-phospho-beta-D-ribosyl)-ATP + H2O = 1-(5-phospho-beta-D-ribosyl)-5'-AMP + diphosphate + H(+) [RHEA:22828]
  1-(5-phospho-beta-D-ribosyl)-5'-AMP + H2O = 1-(5-phospho-beta-D-ribosyl)-5-[(5-phospho-beta-D-ribosylamino)methylideneamino]imidazole-4-carboxamide [RHEA:20049]
  Location: Cytoplasm
  Evidence for the pathway: by sequence model
Step 3 of 9: Histidine biosynthesis bifunctional protein HisIE, gene hisI (HH_0449), UniProt Q7VJ02, EC 3.5.4.19, 3.6.1.31
  1-(5-phospho-beta-D-ribosyl)-ATP + H2O = 1-(5-phospho-beta-D-ribosyl)-5'-AMP + diphosphate + H(+) [RHEA:22828]
  1-(5-phospho-beta-D-ribosyl)-5'-AMP + H2O = 1-(5-phospho-beta-D-ribosyl)-5-[(5-phospho-beta-D-ribosylamino)methylideneamino]imidazole-4-carboxamide [RHEA:20049]
  Location: Cytoplasm
  Evidence for the pathway: by sequence model
Step 4 of 9: 1-(5-phosphoribosyl)-5-[(5-phosphoribosylamino)methylideneamino] imidazole-4-carboxamide isomerase, gene hisA (HH_0826), UniProt Q7VHY5, EC 5.3.1.16
  1-(5-phospho-beta-D-ribosyl)-5-[(5-phospho-beta-D-ribosylamino)methylideneamino]imidazole-4-carboxamide = 5-[(5-phospho-1-deoxy-D-ribulos-1-ylimino)methylamino]-1-(5-phospho-beta-D-ribosyl)imidazole-4-carboxamide [RHEA:15469]
  Location: Cytoplasm
  Evidence for the pathway: by sequence model
Step 5 of 9: Imidazole glycerol phosphate synthase subunit HisF, gene hisF (HH_1176), UniProt Q7VGZ1, EC 4.3.2.10
  5-[(5-phospho-1-deoxy-D-ribulos-1-ylimino)methylamino]-1-(5-phospho-beta-D-ribosyl)imidazole-4-carboxamide + L-glutamine = D-erythro-1-(imidazol-4-yl)glycerol 3-phosphate + 5-amino-1-(5-phospho-beta-D-ribosyl)imidazole-4-carboxamide + L-glutamate + H(+) [RHEA:24793]
  Location: Cytoplasm
  Evidence for the pathway: by sequence model
Step 5 of 9: Imidazole glycerol phosphate synthase subunit HisH, gene hisH (HH_0485), UniProt Q7VIW9, EC 4.3.2.10, 3.5.1.2
  5-[(5-phospho-1-deoxy-D-ribulos-1-ylimino)methylamino]-1-(5-phospho-beta-D-ribosyl)imidazole-4-carboxamide + L-glutamine = D-erythro-1-(imidazol-4-yl)glycerol 3-phosphate + 5-amino-1-(5-phospho-beta-D-ribosyl)imidazole-4-carboxamide + L-glutamate + H(+) [RHEA:24793]
  L-glutamine + H2O = L-glutamate + NH4(+) [RHEA:15889]
  Location: Cytoplasm
  Function: IGPS catalyzes the conversion of PRFAR and glutamine to IGP, AICAR and glutamate. The HisH subunit catalyzes the hydrolysis of glutamine to glutamate and ammonia as part of the synthesis of IGP and AICAR. The resulting ammonia molecule is channeled to the active site of HisF.
  Evidence for the pathway: by sequence model
Step 6 of 9: Imidazoleglycerol-phosphate dehydratase, gene hisB (HH_1325), UniProt Q7VGJ6, EC 4.2.1.19
  D-erythro-1-(imidazol-4-yl)glycerol 3-phosphate = 3-(imidazol-4-yl)-2-oxopropyl phosphate + H2O [RHEA:11040]
  Location: Cytoplasm
  Evidence for the pathway: by sequence model
Step 7 of 9: Histidinol-phosphate aminotransferase, gene hisC (HH_0612), UniProt Q7VIJ3, EC 2.6.1.9
  L-histidinol phosphate + 2-oxoglutarate = 3-(imidazol-4-yl)-2-oxopropyl phosphate + L-glutamate [RHEA:23744]
  Cofactors: pyridoxal 5'-phosphate
  Evidence for the pathway: by sequence model
Step 9 of 9: Histidinol dehydrogenase, gene hisD (HH_1721), UniProt Q7VFF5, EC 1.1.1.23
  L-histidinol + 2 NAD(+) + H2O = L-histidine + 2 NADH + 3 H(+) [RHEA:20641]
  Cofactors: Zn(2+)
  Evidence for the pathway: by sequence model
